Hydroxamic Acids
Chlorocebus, Comparative Toxicogenomics Database, MeSH D006877

Effects on cell and tissue processes:
- Hydroxamic Acids results in decreased cell population proliferation, in Kidney, Epithelial Cells, Cell Line (PMID 25824412)
